Air Pollutants (part 40 of 49)
Mus musculus, Comparative Toxicogenomics Database, MeSH D000393

- [Air Pollutants results in increased abundance of Ozone] which results in decreased expression of SMYD1 mRNA (PMID 34911549)
- [Air Pollutants results in increased abundance of [Ozone co-treated with Soot]] which results in increased expression of SMYD4 mRNA (PMID 34911549)
- [Air Pollutants results in increased abundance of [Ozone co-treated with Soot]] which results in increased expression of SNAI1 mRNA (PMID 34911549)
- [Air Pollutants results in increased abundance of [Ozone co-treated with Soot]] which results in decreased expression of SNAI2 mRNA (PMID 34911549)
- [Air Pollutants results in increased abundance of Ozone] which results in decreased expression of SNAI2 mRNA (PMID 34911549)
- [Air Pollutants results in increased abundance of Particulate Matter] which results in increased expression of SNAPC1 mRNA (PMID 30682754)
- [Air Pollutants results in increased abundance of Particulate Matter] which results in increased expression of SNAPC3 mRNA (PMID 29883952)
- [Air Pollutants results in increased abundance of Particulate Matter] which results in increased expression of SNAPC4 mRNA (PMID 32579111)
- [Air Pollutants results in increased abundance of [Ozone co-treated with Soot]] which results in decreased expression of SNCA mRNA (PMID 34911549)
- [Air Pollutants results in increased abundance of Ozone] which results in decreased expression of SNCA mRNA (PMID 34911549)
- [Air Pollutants results in increased abundance of Soot] which results in increased expression of SNCA mRNA (PMID 34911549)
- [Air Pollutants results in increased abundance of Ozone] which results in decreased expression of SNCAIP mRNA (PMID 27106289)
- [Air Pollutants results in increased abundance of Particulate Matter] which results in increased expression of SND1 mRNA (PMID 32579111)
- [Air Pollutants results in increased abundance of [Ozone co-treated with Soot]] which results in decreased expression of SNED1 mRNA (PMID 34911549)
- [Air Pollutants results in increased abundance of Ozone] which results in decreased expression of SNHG11 mRNA (PMID 27106289, 34911549)
- [Air Pollutants results in increased abundance of Particulate Matter] which results in increased expression of SNHG6 mRNA (PMID 32579111)
- [Air Pollutants results in increased abundance of Particulate Matter] which results in increased expression of SNPH mRNA (PMID 32579111)
- [Air Pollutants results in increased abundance of [Ozone co-treated with Soot]] which results in decreased expression of SNRK mRNA (PMID 34911549)
- [Air Pollutants results in increased abundance of Ozone] which results in decreased expression of SNRK mRNA (PMID 34911549)
- [Air Pollutants results in increased abundance of [Ozone co-treated with Soot]] which results in increased expression of SNRNP25 mRNA (PMID 34911549)
- [Air Pollutants results in increased abundance of [Ozone co-treated with Soot]] which results in increased expression of SNRNP35 mRNA (PMID 34911549)
- [Air Pollutants results in increased abundance of Ozone] which results in increased expression of SNRNP35 mRNA (PMID 34911549)
- [Air Pollutants results in increased abundance of Particulate Matter] which results in increased expression of SNRNP70 mRNA (PMID 32579111)
- [Air Pollutants results in increased abundance of [Ozone co-treated with Soot]] which results in increased expression of SNRPC mRNA (PMID 34911549)
- [Air Pollutants results in increased abundance of [Ozone co-treated with Soot]] which results in increased expression of SNRPD1 mRNA (PMID 34911549)
- [Air Pollutants results in increased abundance of [Ozone co-treated with Soot]] which results in increased expression of SNRPD2 mRNA (PMID 34911549)
- [Air Pollutants results in increased abundance of [Ozone co-treated with Soot]] which results in increased expression of SNRPE mRNA (PMID 34911549)
- [Air Pollutants results in increased abundance of [Ozone co-treated with Soot]] which results in increased expression of SNRPF mRNA (PMID 34911549)
- [Air Pollutants results in increased abundance of Particulate Matter] which results in increased expression of SNRPF mRNA (PMID 32579111)
- [Air Pollutants results in increased abundance of [Ozone co-treated with Soot]] which results in increased expression of SNRPG mRNA (PMID 34911549)
- [Air Pollutants results in increased abundance of Particulate Matter] which results in decreased expression of SNTB1 mRNA (PMID 29883952)
- [Air Pollutants results in increased abundance of Soot] which results in decreased expression of SNX15 mRNA (PMID 34911549)
- [Air Pollutants results in increased abundance of Ozone] which results in increased expression of SNX18 mRNA (PMID 34911549)
- [Air Pollutants results in increased abundance of [Ozone co-treated with Soot]] which results in decreased expression of SNX20 mRNA (PMID 34911549)
- [Air Pollutants results in increased abundance of Ozone] which results in decreased expression of SNX20 mRNA (PMID 34911549)
- [Air Pollutants results in increased abundance of [Ozone co-treated with Soot]] which results in decreased expression of SNX21 mRNA (PMID 34911549)
- [Air Pollutants results in increased abundance of Ozone] which results in decreased expression of SNX21 mRNA (PMID 34911549)
- [Air Pollutants results in increased abundance of Particulate Matter] which results in increased expression of SNX25 mRNA (PMID 29883952)
- [Air Pollutants results in increased abundance of Ozone] which results in increased expression of SNX29 mRNA (PMID 27106289)
- [Air Pollutants results in increased abundance of Particulate Matter] which results in decreased expression of SNX32 mRNA (PMID 34356074)
- [Air Pollutants results in increased abundance of Ozone] which results in increased expression of SNX4 mRNA (PMID 34911549)
- [Air Pollutants results in increased abundance of [Ozone co-treated with Soot]] which results in increased expression of SNX7 mRNA (PMID 34911549)
- [Air Pollutants results in increased abundance of Ozone] which results in increased expression of SNX7 mRNA (PMID 34911549)
- [Air Pollutants results in increased abundance of Particulate Matter] which results in decreased expression of SNX7 mRNA (PMID 29883952)
- [Air Pollutants results in increased abundance of Ozone] which results in increased expression of SOAT1 mRNA (PMID 34911549)
- [Air Pollutants results in increased abundance of Particulate Matter] which results in increased expression of SOAT2 mRNA (PMID 36008994)
- [Air Pollutants results in increased abundance of Particulate Matter] which results in increased expression of SOBP mRNA (PMID 32579111)
- [Air Pollutants results in increased abundance of [Ozone co-treated with Soot]] which results in increased expression of SOCS3 mRNA (PMID 34911549)
- [Air Pollutants results in increased abundance of Particulate Matter] which results in decreased expression of SOCS3 mRNA (PMID 32780721)
- [Air Pollutants results in increased abundance of Particulate Matter] which results in increased expression of SOCS3 mRNA (PMID 36008994)
- [Air Pollutants results in increased abundance of Particulate Matter] which results in increased expression of SOD1 mRNA (PMID 37858773)
- [Air Pollutants results in increased abundance of Particulate Matter] which results in decreased expression of SOD2 mRNA (PMID 20932730)
- [Air Pollutants results in increased abundance of Particulate Matter] which results in decreased expression of SOD2 protein (PMID 39180775)
- [Air Pollutants results in increased abundance of Particulate Matter] which results in increased expression of SOD2 mRNA (PMID 30682754, 37858773)
- [Air Pollutants results in increased abundance of [Ozone co-treated with Soot]] which results in decreased expression of SOD3 mRNA (PMID 34911549)
- [Air Pollutants results in increased abundance of Ozone] which results in decreased expression of SORBS1 mRNA (PMID 27106289)
- [Air Pollutants results in increased abundance of [Ozone co-treated with Soot]] which results in increased expression of SORCS2 mRNA (PMID 34911549)
- [Air Pollutants results in increased abundance of Ozone] which results in increased expression of SORCS2 mRNA (PMID 34911549)
- [Air Pollutants results in increased abundance of Particulate Matter] which results in increased expression of SORCS2 mRNA (PMID 32579111)
- [Air Pollutants results in increased abundance of Ozone] which results in increased expression of SORL1 mRNA (PMID 34911549)
- [Air Pollutants results in increased abundance of [Ozone co-treated with Soot]] which results in decreased expression of SORT1 mRNA (PMID 34911549)
- [Air Pollutants results in increased abundance of Particulate Matter] which results in increased expression of SORT1 mRNA (PMID 32579111)
- [Air Pollutants results in increased abundance of [Carbon Monoxide co-treated with Nitrogen Oxides co-treated with Sulfur Dioxide]] which results in increased expression of SOSTDC1 mRNA (PMID 29621558)
- [Air Pollutants results in increased abundance of Particulate Matter] which results in increased expression of SOSTDC1 mRNA (PMID 29621558)
- [Air Pollutants results in increased abundance of Particulate Matter] which results in increased expression of SOWAHC mRNA (PMID 32579111)
- [Air Pollutants results in increased abundance of [Ozone co-treated with Soot]] which results in decreased expression of SOX11 mRNA (PMID 34911549)
- [Air Pollutants results in increased abundance of Ozone] which results in decreased expression of SOX11 mRNA (PMID 27106289, 34911549)
- [Air Pollutants results in increased abundance of [Ozone co-treated with Soot]] which results in decreased expression of SOX13 mRNA (PMID 34911549)
- [Air Pollutants results in increased abundance of [Ozone co-treated with Soot]] which results in decreased expression of SOX17 mRNA (PMID 34911549)
- [Air Pollutants results in increased abundance of [Ozone co-treated with Soot]] which results in decreased expression of SOX18 mRNA (PMID 34911549)
- [Air Pollutants results in increased abundance of Ozone] which results in decreased expression of SOX18 mRNA (PMID 34911549)
- [Air Pollutants results in increased abundance of [Ozone co-treated with Soot]] which results in increased expression of SOX2 mRNA (PMID 34911549)
- [Air Pollutants results in increased abundance of [Ozone co-treated with Soot]] which results in increased expression of SOX4 mRNA (PMID 34911549)
- [Air Pollutants results in increased abundance of Ozone] which results in decreased expression of SOX4 mRNA (PMID 34911549)
- [Air Pollutants results in increased abundance of Ozone] which results in decreased expression of SOX5 mRNA (PMID 34911549)
- [Air Pollutants results in increased abundance of [Ozone co-treated with Soot]] which results in increased expression of SOX6 mRNA (PMID 34911549)
- [Air Pollutants results in increased abundance of Ozone] which results in increased expression of SOX6 mRNA (PMID 34911549)
- [Air Pollutants results in increased abundance of Soot] which results in increased expression of SOX6 mRNA (PMID 34911549)
- [Air Pollutants results in increased abundance of [Ozone co-treated with Soot]] which results in decreased expression of SOX7 mRNA (PMID 34911549)
- [Air Pollutants results in increased abundance of Particulate Matter] which results in decreased expression of SOX8 mRNA (PMID 29883952)
- [Air Pollutants results in increased abundance of [Ozone co-treated with Soot]] which results in increased expression of SOX9 mRNA (PMID 34911549)
- [Air Pollutants results in increased abundance of [Ozone co-treated with Soot]] which results in decreased expression of SP100 mRNA (PMID 34911549)
- [Air Pollutants results in increased abundance of Particulate Matter] which results in increased expression of SP100 mRNA (PMID 36008994)
- [Air Pollutants results in increased abundance of [Ozone co-treated with Soot]] which results in decreased expression of SP110 mRNA (PMID 34911549)
- [Air Pollutants results in increased abundance of Ozone] which results in decreased expression of SP110 mRNA (PMID 34911549)
- [Air Pollutants results in increased abundance of [Ozone co-treated with Soot]] which results in decreased expression of SP140 mRNA (PMID 34911549)
- [Air Pollutants results in increased abundance of Particulate Matter] which results in increased expression of SP2 mRNA (PMID 32579111)
- [Air Pollutants results in increased abundance of [Ozone co-treated with Soot]] which results in decreased expression of SP4 mRNA (PMID 34911549)
- [Air Pollutants results in increased abundance of Ozone] which results in decreased expression of SP7 mRNA (PMID 27106289)
- [Air Pollutants results in increased abundance of [Ozone co-treated with Soot]] which results in increased expression of SPA17 mRNA (PMID 34911549)
- [Air Pollutants results in increased abundance of Particulate Matter] which results in increased expression of SPACA6 mRNA (PMID 32579111)
- [Air Pollutants results in increased abundance of Ozone] which results in decreased expression of SPAG11A mRNA (PMID 27106289)
- [Air Pollutants results in increased abundance of [Ozone co-treated with Soot]] which results in decreased expression of SPAG11B mRNA (PMID 34911549)
- [Air Pollutants results in increased abundance of Ozone] which results in decreased expression of SPAG11B mRNA (PMID 34911549)
- [Air Pollutants results in increased abundance of [Ozone co-treated with Soot]] which results in increased expression of SPAG5 mRNA (PMID 34911549)
- [Air Pollutants results in increased abundance of Ozone] which results in increased expression of SPAG5 mRNA (PMID 24381131, 34911549)
- [Air Pollutants results in increased abundance of Particulate Matter] which results in decreased expression of SPAG5 mRNA (PMID 36008994)
- [Air Pollutants results in increased abundance of Particulate Matter] which results in increased expression of SPAG5 mRNA (PMID 32579111)
- [Air Pollutants results in increased abundance of [Ozone co-treated with Soot]] which results in increased expression of SPAG8 mRNA (PMID 34911549)
- [Air Pollutants results in increased abundance of Ozone] which results in decreased expression of SPAG9 mRNA (PMID 27106289)
- [Air Pollutants results in increased abundance of [Ozone co-treated with Soot]] which results in decreased expression of SPART mRNA (PMID 34911549)
- [Air Pollutants results in increased abundance of Particulate Matter] which results in increased expression of SPATA2 mRNA (PMID 32579111)
- [Air Pollutants results in increased abundance of [Ozone co-treated with Soot]] which results in increased expression of SPATA24 mRNA (PMID 34911549)
- [Air Pollutants results in increased abundance of Ozone] which results in increased expression of SPATA24 mRNA (PMID 34911549)
- [Air Pollutants results in increased abundance of Particulate Matter] which results in increased expression of SPATA2L mRNA (PMID 32579111)
- [Air Pollutants results in increased abundance of Particulate Matter] which results in decreased expression of SPATA31D1D mRNA (PMID 32579111)
- [Air Pollutants results in increased abundance of Particulate Matter] which results in increased expression of SPATA31F1B mRNA (PMID 32579111)
- [Air Pollutants results in increased abundance of [Ozone co-treated with Soot]] which results in increased expression of SPATA7 mRNA (PMID 34911549)
- [Air Pollutants results in increased abundance of [Ozone co-treated with Soot]] which results in increased expression of SPC24 mRNA (PMID 34911549)
- [Air Pollutants results in increased abundance of Ozone] which results in increased expression of SPC24 mRNA (PMID 27106289, 34911549)
- [Air Pollutants results in increased abundance of Particulate Matter] which results in decreased expression of SPC24 mRNA (PMID 36008994)
- [Air Pollutants results in increased abundance of [Ozone co-treated with Soot]] which results in increased expression of SPC25 mRNA (PMID 34911549)
- [Air Pollutants results in increased abundance of Ozone] which results in increased expression of SPC25 mRNA (PMID 27106289, 34911549)
- [Air Pollutants results in increased abundance of Particulate Matter] which results in decreased expression of SPC25 mRNA (PMID 36008994)
- [Air Pollutants results in increased abundance of Particulate Matter] which results in increased expression of SPCS1 mRNA (PMID 32579111)
- [Air Pollutants results in increased abundance of [Ozone co-treated with Soot]] which results in decreased expression of SPCS2 mRNA (PMID 34911549)
- [Air Pollutants results in increased abundance of [Ozone co-treated with Soot]] which results in increased expression of SPDL1 mRNA (PMID 34911549)
- [Air Pollutants results in increased abundance of Ozone] which results in increased expression of SPDL1 mRNA (PMID 34911549)
- [Air Pollutants results in increased abundance of Particulate Matter] which results in decreased expression of SPDL1 mRNA (PMID 36008994)
- [Air Pollutants results in increased abundance of [Ozone co-treated with Soot]] which results in decreased expression of SPECC1L mRNA (PMID 34911549)
- [Air Pollutants results in increased abundance of Particulate Matter] which results in increased expression of SPEER3 mRNA (PMID 34356074)
- [Air Pollutants results in increased abundance of [Ozone co-treated with Soot]] which results in increased expression of SPEER4C1 mRNA (PMID 34911549)
- [Air Pollutants results in increased abundance of Ozone] which results in increased expression of SPEER4C1 mRNA (PMID 34911549)
- [Air Pollutants results in increased abundance of [Ozone co-treated with Soot]] which results in increased expression of SPEF1L mRNA (PMID 34911549)
- [Air Pollutants results in increased abundance of Particulate Matter] which results in increased expression of SPEG mRNA (PMID 32579111, 32780721)
- [Air Pollutants results in increased abundance of Particulate Matter] which results in increased expression of SPEN mRNA (PMID 32579111)
- [Air Pollutants results in increased abundance of Particulate Matter] which results in decreased expression of SPG21 mRNA (PMID 29883952)
- [Air Pollutants results in increased abundance of Particulate Matter] which results in increased expression of SPG21 mRNA (PMID 32579111)
- [Air Pollutants results in increased abundance of [Ozone co-treated with Soot]] which affects the expression of SPHK1 mRNA (PMID 34911549)
- [Air Pollutants results in increased abundance of Ozone] which affects the expression of SPHK1 mRNA (PMID 34911549)
- [Air Pollutants results in increased abundance of Soot] which results in increased expression of SPI1 mRNA (PMID 34911549)
- [Air Pollutants results in increased abundance of [Ozone co-treated with Soot]] which results in decreased expression of SPIB mRNA (PMID 34911549)
- [Air Pollutants results in increased abundance of Ozone] which results in decreased expression of SPIB mRNA (PMID 34911549)
- [Air Pollutants results in increased abundance of Particulate Matter] which results in increased expression of SPIDR mRNA (PMID 30682754)
- [Air Pollutants results in increased abundance of Soot] which results in decreased expression of SPINDOC mRNA (PMID 34911549)
- [Air Pollutants results in increased abundance of Particulate Matter] which results in increased expression of SPINK5 mRNA (PMID 36008994)
- [Air Pollutants results in increased abundance of [Ozone co-treated with Soot]] which results in increased expression of SPINT1 mRNA (PMID 34911549)
- [Air Pollutants results in increased abundance of Particulate Matter] which results in decreased expression of SPINT4 mRNA (PMID 32780721)
- [Air Pollutants results in increased abundance of Ozone] which results in increased expression of SPIRE1 mRNA (PMID 27106289)
- [Air Pollutants results in increased abundance of Ozone] which results in decreased expression of SPMIP8 mRNA (PMID 34911549)
- [Air Pollutants results in increased abundance of [Ozone co-treated with Soot]] which results in decreased expression of SPN mRNA (PMID 34911549)
- [Air Pollutants results in increased abundance of Ozone] which results in decreased expression of SPN mRNA (PMID 34911549)
- [Air Pollutants results in increased abundance of Particulate Matter] which results in decreased expression of SPNS1 mRNA (PMID 29883952)
- [Air Pollutants results in increased abundance of Particulate Matter] which results in increased expression of SPNS2 mRNA (PMID 32579111)
- [Air Pollutants results in increased abundance of Particulate Matter] which results in increased expression of SPOCK2 mRNA (PMID 32579111)
- [Air Pollutants results in increased abundance of [Ozone co-treated with Soot]] which results in decreased expression of SPON1 mRNA (PMID 34911549)
- [Air Pollutants results in increased abundance of [Ozone co-treated with Soot]] which results in increased expression of SPOUT1 mRNA (PMID 34911549)
- [Air Pollutants results in increased abundance of [Ozone co-treated with Soot]] which results in increased expression of SPP1 mRNA (PMID 34911549)
- [Air Pollutants results in increased abundance of Ozone] which results in increased expression of SPP1 mRNA (PMID 27106289, 34911549)
- [Air Pollutants results in increased abundance of Particulate Matter] which results in increased expression of SPP1 mRNA (PMID 30682754, 32579111)
- [Air Pollutants results in increased abundance of Particulate Matter] which results in increased expression of SPP1 protein (PMID 30682754)
- [Air Pollutants results in increased abundance of [Ozone co-treated with Soot]] which results in decreased expression of SPPL3 mRNA (PMID 34911549)
- [Air Pollutants results in increased abundance of [Ozone co-treated with Soot]] which results in decreased expression of SPRED2 mRNA (PMID 34911549)
- [Air Pollutants results in increased abundance of Particulate Matter] which results in increased expression of SPRN mRNA (PMID 32579111)
- [Air Pollutants results in increased abundance of [Ozone co-treated with Soot]] which results in increased expression of SPRR1A mRNA (PMID 34911549)
- [Air Pollutants results in increased abundance of Ozone] which results in increased expression of SPRR1A mRNA (PMID 27106289)
- [Air Pollutants results in increased abundance of Ozone] which results in increased expression of SPRR2A1 mRNA (PMID 27106289)
- [[Air Pollutants results in increased abundance of Particulate Matter] which co-treated with Ovalbumin] results in increased expression of SPRR2A1 mRNA (PMID 32846909)
- [Air Pollutants results in increased abundance of Particulate Matter] which results in increased expression of SPRR2A1 mRNA (PMID 32846909)
- [Air Pollutants results in increased abundance of [Ozone co-treated with Soot]] which results in increased expression of SPRR2A2 mRNA (PMID 34911549)
- [Air Pollutants results in increased abundance of Ozone] which results in increased expression of SPRR2A2 mRNA (PMID 34911549)
- [[Air Pollutants results in increased abundance of Particulate Matter] which co-treated with Ovalbumin] results in increased expression of SPRR2A3 mRNA (PMID 32846909)
- [Air Pollutants results in increased abundance of Particulate Matter] which results in increased expression of SPRR2A3 mRNA (PMID 32846909)
- [[Air Pollutants results in increased abundance of Particulate Matter] which co-treated with Ovalbumin] results in increased expression of SPRR2B mRNA (PMID 32846909)
- [Air Pollutants results in increased abundance of Particulate Matter] which results in increased expression of SPRR2B mRNA (PMID 32846909)
- [[Air Pollutants results in increased abundance of Particulate Matter] which co-treated with Ovalbumin] results in increased expression of SPRR2D mRNA (PMID 32846909)
- [Air Pollutants results in increased abundance of Particulate Matter] which results in increased expression of SPRR2D mRNA (PMID 32846909)
- [[Air Pollutants results in increased abundance of Particulate Matter] which co-treated with Ovalbumin] results in increased expression of SPRR2E mRNA (PMID 32846909)
- [Air Pollutants results in increased abundance of Particulate Matter] which results in increased expression of SPRR2E mRNA (PMID 32846909)
- [[Air Pollutants results in increased abundance of Particulate Matter] which co-treated with Ovalbumin] results in increased expression of SPRR2F mRNA (PMID 32846909)
- [[Air Pollutants results in increased abundance of Particulate Matter] which co-treated with Ovalbumin] results in increased expression of SPRR2I mRNA (PMID 32846909)
- [Air Pollutants results in increased abundance of Ozone] which results in increased expression of SPRY4 mRNA (PMID 34911549)
- [Air Pollutants results in increased abundance of [Ozone co-treated with Soot]] which results in decreased expression of SPTA1 mRNA (PMID 34911549)
- [Air Pollutants results in increased abundance of Ozone] which results in decreased expression of SPTA1 mRNA (PMID 34911549)
- [Air Pollutants results in increased abundance of Soot] which results in increased expression of SPTA1 mRNA (PMID 34911549)
- [Air Pollutants results in increased abundance of Particulate Matter] which results in increased expression of SPTAN1 mRNA (PMID 32579111)
- [Air Pollutants results in increased abundance of Particulate Matter] which results in increased expression of SPTB mRNA (PMID 32579111)
- [Air Pollutants results in increased abundance of [Ozone co-treated with Soot]] which results in decreased expression of SPTBN1 mRNA (PMID 34911549)
- [Air Pollutants results in increased abundance of Particulate Matter] which results in increased expression of SPTBN2 mRNA (PMID 32579111)
- [Air Pollutants results in increased abundance of Particulate Matter] which results in increased expression of SPTBN4 mRNA (PMID 32579111)
- [Air Pollutants results in increased abundance of [Ozone co-treated with Soot]] which results in decreased expression of SPTBN5 mRNA (PMID 34911549)
- [Air Pollutants results in increased abundance of [Ozone co-treated with Soot]] which results in increased expression of SPTLC3 mRNA (PMID 34911549)
- [Air Pollutants results in increased abundance of Particulate Matter] which results in decreased expression of SPTSSA mRNA (PMID 36008994)
- [Air Pollutants results in increased abundance of [Ozone co-treated with Soot]] which results in increased expression of SQLE mRNA (PMID 34911549)
- [Air Pollutants results in increased abundance of Particulate Matter] which results in decreased expression of SQLE mRNA (PMID 32780721)
- [Air Pollutants results in increased abundance of Particulate Matter] which results in decreased expression of SQSTM1 mRNA (PMID 34037319)
- [Air Pollutants results in increased abundance of Particulate Matter] which results in decreased expression of SQSTM1 protein (PMID 34037319)
- [Air Pollutants results in increased abundance of Particulate Matter] which results in increased expression of SQSTM1 protein (PMID 33780121)
- Oils, Volatile inhibits the reaction [[Air Pollutants results in increased abundance of Particulate Matter] which results in decreased expression of SQSTM1 mRNA] (PMID 34037319)
- Oils, Volatile inhibits the reaction [[Air Pollutants results in increased abundance of Particulate Matter] which results in decreased expression of SQSTM1 protein] (PMID 34037319)
- [Air Pollutants results in increased abundance of Ozone] which results in increased expression of SRBD1 mRNA (PMID 34911549)
- [Air Pollutants results in increased abundance of Particulate Matter] which results in increased expression of SRC mRNA (PMID 32579111, 34327871, 36008994)
- [Air Pollutants results in increased abundance of Particulate Matter] which results in increased expression of SRCAP mRNA (PMID 32579111)
- [Air Pollutants results in increased abundance of Particulate Matter] which results in increased expression of SRCIN1 mRNA (PMID 32579111)
- [Air Pollutants results in increased abundance of [Ozone co-treated with Soot]] which results in increased expression of SRD5A1 mRNA (PMID 34911549)
- [Air Pollutants results in increased abundance of Particulate Matter] which results in increased expression of SREBF2 mRNA (PMID 30682754, 32579111)
- [Air Pollutants results in increased abundance of [Ozone co-treated with Soot]] which results in increased expression of SREK1IP1 mRNA (PMID 34911549)
- [Air Pollutants results in increased abundance of Soot] which results in increased expression of SRFBP1 mRNA (PMID 34911549)
- [Air Pollutants results in increased abundance of [Ozone co-treated with Soot]] which results in increased expression of SRGAP3 mRNA (PMID 34911549)
- [Air Pollutants results in increased abundance of Ozone] which results in increased expression of SRGAP3 mRNA (PMID 34911549)
- [Air Pollutants results in increased abundance of Ozone] which results in decreased expression of SRI mRNA (PMID 24381131)
- [Air Pollutants results in increased abundance of [Ozone co-treated with Soot]] which results in increased expression of SRM mRNA (PMID 34911549)
- [Air Pollutants results in increased abundance of Ozone] which results in increased expression of SRM mRNA (PMID 27106289, 34911549)
- [Air Pollutants results in increased abundance of Particulate Matter] which results in increased expression of SRM mRNA (PMID 34356074)
- [Air Pollutants results in increased abundance of [Ozone co-treated with Soot]] which results in decreased expression of SRMS mRNA (PMID 34911549)
- [Air Pollutants results in increased abundance of Particulate Matter] which results in increased expression of SRP9 mRNA (PMID 32579111)
- [Air Pollutants results in increased abundance of Soot] which results in increased expression of SRPK1 mRNA (PMID 34911549)
- [Air Pollutants results in increased abundance of Ozone] which results in decreased expression of SRPK3 mRNA (PMID 34911549)
